A biochemical reaction

## Equation
Biotin sulfoxide + NADPH + H+ <=> Biotin + NADP+ + H2O

## Compounds
H2O (C00001, H2O)
NADPH (C00005, C21H30N7O17P3)
NADP+ (C00006, C21H29N7O17P3)
H+ (C00080, H)
Biotin (C00120, C10H16N2O3S)
Biotin sulfoxide (C20386, C10H16N2O4S)

## Substrate-product pairs
NADPH / NADP+ (RC00001)
Biotin / Biotin sulfoxide (RC03056)

## Pathways
Biotin metabolism (map00780)
Metabolic pathways (map01100)

The reaction described above: biotin:NADP+ S-oxidoreductase (biotin S-oxide-forming)
KEGG reaction R10127

## Enzymes
(EC 1.-.-.-)

## Orthologs
biotin/methionine sulfoxide reductase (bisC, K08351): E. coli bisC

## Comment
biotin d-sulfoxide reductase
